Category: Virion
Organism: Homo sapiens
Source: UniProt location, location

Members (12):
- ERV3-1, ERVFC1, ERVFC1-1, ERVFRD-1, ERVK-25, ERVK-5, ERVK-7, ERVK11-1, ERVK13-1, PPIB, Q9N2J8, Q9N2K0